Organism: Mus musculus

Ligands in cell-cell communication lists:
- Xcl1 (Lymphotactin): listed by Baccin 2020, Cain 2020, CellChatDB v2, CellTalkDB, ConnectomeDB2025, LIANA mouse consensus, NicheNet v1, OmniPath ligrecextra, Yuzwa 2016; XCR signalling; secreted signaling; KEGG: mmu04060; inferred from the human pair; stimulation; Chemokine; secreted ligand; curators' verdict: not expressed; PMID 9632725, 11446740, 19556286, 25497737, 22633458, 10518929, 10699158
- Cxcl1 (Growth-regulated alpha protein): listed by Baccin 2020, LIANA mouse consensus, NicheNet v1, OmniPath ligrecextra; stimulation; Chemokine; secreted ligand; curators' verdict: not expressed; PMID 10518929, 10679309
- Cxcl2 (C-X-C motif chemokine 2): listed by Cain 2020, OmniPath ligrecextra; stimulation; PMID 10518929, 10679309
- Agt (Angiotensinogen): listed by NicheNet v1; predicted
- Anxa1 (Annexin A1): listed by NicheNet v1; predicted
- App (Amyloid-beta precursor protein): listed by NicheNet v1; predicted
- Avp (Vasopressin-neurophysin 2-copeptin): listed by NicheNet v1; predicted
- Cck (Cholecystokinin): listed by NicheNet v1; predicted
- Edn1 (Endothelin-1): listed by NicheNet v1; predicted
- Edn2 (Endothelin-2): listed by NicheNet v1; predicted
- Edn3 (Endothelin-3): listed by NicheNet v1; predicted
- F2 (Prothrombin): listed by NicheNet v1; predicted
- Gast (Gastrin): listed by NicheNet v1; predicted
- Gcg (Pro-glucagon): listed by NicheNet v1; predicted
- Ghrl (Appetite-regulating hormone): listed by NicheNet v1; predicted
- Gnrh1 (Progonadoliberin-1): listed by NicheNet v1; predicted
- Grp (Gastrin-releasing peptide): listed by NicheNet v1; predicted
- Hcrt (Hypocretin neuropeptide precursor): listed by NicheNet v1; predicted
- Kiss1 (Metastasis-suppressor KiSS-1): listed by NicheNet v1; predicted
- Kng1 (Kininogen-1): listed by NicheNet v1; predicted
- Nmb (Neuromedin-B): listed by NicheNet v1; predicted
- Nms (Neuromedin-S): listed by NicheNet v1; predicted
- Nmu (Neuromedin-U): listed by NicheNet v1; predicted
- Npff (Pro-FMRFamide-related neuropeptide FF): listed by NicheNet v1; predicted
- Nps (Neuropeptide S): listed by NicheNet v1; predicted
- Nts (Neurotensin/neuromedin N): listed by NicheNet v1; predicted
- Oxt (Oxytocin-neurophysin 1): listed by NicheNet v1; predicted
- Pmch (Pro-MCH): listed by NicheNet v1; predicted
- Prok1 (Prokineticin-1): listed by NicheNet v1; predicted
- Prok2 (Prokineticin-2): listed by NicheNet v1; predicted
- Qrfp (Orexigenic neuropeptide QRFP): listed by NicheNet v1; predicted
- Saa1 (Serum amyloid A-1 protein): listed by NicheNet v1; predicted
- Tac1 (Protachykinin-1): listed by NicheNet v1; predicted
- Tac2: listed by NicheNet v1; predicted
- Trh (Pro-thyrotropin-releasing hormone): listed by NicheNet v1; predicted
- Uts2 (Urotensin-2): listed by NicheNet v1; predicted
- Uts2b (Urotensin-2B): listed by NicheNet v1; predicted
- XCL2: listed by Yuzwa 2016

Receptor: Xcr1
Protein name: Chemokine XC receptor 1